RAF1 (v-raf-1 murine leukemia viral oncogene homolog 1)
Signalling relations curated in SPIKE. Organism: Homo sapiens.

Member of: RAF (family); activated RAF complex (complex); RAS:RAF (complex)
Upstream: PEBP1 inhibits (-) RAF1 by physical interaction [Yeung 1999, PMID 10490027] [Yeung 2000, PMID 10757792]
Upstream: PA activates (+) RAF1 by physical interaction [Wang 2006, PMID 16574237] [Rizzo 2000, PMID 10801816]
Upstream: KRAS activates (+) RAF1 by physical interaction [Sakatsume 1998, PMID 9446616]
Upstream: PRKCG activates (+) RAF1 by transcription regulation [Chung 2006, PMID 17053865]
Upstream: RRAS activates (+) RAF1 by physical interaction [Chuang 1994, PMID 8035810] [Hiwasa 1996, PMID 8911690] [Hu 1995, PMID 8530446] [Mineo 1997, PMID 9099670] [Brtva 1995, PMID 7730360]
Upstream: HSP90-CDC37 activates (+) RAF1 by physical interaction [Pearl 2005, PMID 15661534]
Upstream: ATM regulates (effect not stated) RAF1 by phosphorylation [Matsuoka 2007, PMID 17525332]
Upstream: KSR1 activates (+) RAF1 by phosphorylation [Zafrullah 2009, PMID 19766101]
Upstream: HSP90AA1 activates (+) RAF1 by physical interaction [Lanneau 2008, PMID 18266962]
Upstream: Ras GTPases activates (+) RAF1 by physical interaction [Bos 1997, PMID 9395281]
Upstream: 14-3-3 inhibits (-) RAF1 by physical interaction [Moelling 2002, PMID 12048182]
Upstream: AKT1 inhibits (-) RAF1 by phosphorylation [Zimmermann 1999, PMID 10576742] [Moelling 2002, PMID 12048182] [Pandey 2000, PMID 10618391]
Upstream: PRKC activates (+) RAF1 by phosphorylation [Chung 2006, PMID 17053865] [Kim 2005, PMID 15632134] [Kolch 1993, PMID 8321321]
Upstream: PRKCA activates (+) RAF1 by phosphorylation [Kolch 1993, PMID 8321321]
Downstream: RAF1 inhibits (-) STK3 by physical interaction [O'Neill 2004, PMID 15618521]
Downstream: RAF1 activates (+) MKK1/2 by phosphorylation, acting on MAP2K1 [Gardner 1993, PMID 8394352] [Papin 1995, PMID 7731720] [Zhu 2005, PMID 16093354] [Wu 1996, PMID 8621729] [Cha 2001, PMID 11604401] [Alessi 1994, PMID 8157000]
Downstream: RAF1 activates (+) MAP2K2 by phosphorylation [Junttila 2008, PMID 18039929]
Downstream: RAF1 activates (+) MAP2K1 by phosphorylation [Gardner 1993, PMID 8394352] [Chung 2006, PMID 17053865] [Wu 1996, PMID 8621729] [McCubrey 2008, PMID 18337766]
Interacts with: FYN (IP) [PMID 16713569]; PDGFRB (IP) [PMID 16189514]; HSP90AB1 (Y2H) [PMID 17145710]; COPS3 (Y2H) [PMID 17145710]; TSC22D3 (IP) [PMID 16189514]; MAP2K2 (IP) [PMID 16189514]; CDC25A (IP) [PMID 16189514]; NUDT14 (Y2H) [PMID 17145710]; HSP90AA1 (IP) [PMID 16189514]; KRT19 [PMID 15314064]; AR (IP) [PMID 16713569]; YWHAE (IP) [PMID 16189514]; YWHAG (IP) [PMID 16189514, 17353931]; YWHAZ (Y2H) [PMID 9153224, 17145710]; YWHAB (IP) [PMID 16189514]; VAV1 (IP) [PMID 16189514]; KRAS [PMID 9516156]; PAK1 [PMID 17097642]; PHB1 (IP) [PMID 16189514]; RHEB (IP) [PMID 16189514, 19222999]; KRT8 [PMID 15314064]; RB1 (IP) [PMID 16189514]; RAP1A (IP) [PMID 7791872, 16189514]; PAK2 (Y2H) [PMID 17145710]; CPS1 (Y2H) [PMID 17145710]
Interacts with: PEBP4 (IP) [PMID 19197339]; OIP5 (Y2H) [PMID 17145710]; MAPK7 (IP) [PMID 16189514]; SFN [PMID 15778465]; BAG1 (IP) [PMID 8692945, 16116448, 16189514]; RRAS2 (IP) [PMID 16189514]; YWHAQ (Y2H) [PMID 17145710, 17353931]; HRAS (Y2H) [PMID 7523381, 8332187, 17145710]; LCK (IP) [PMID 16189514]; AKT1 (IP) [PMID 16189514, 19197339]; SRC (IP) [PMID 16189514]; PEBP1 (IP) [PMID 16189514, 17097642]; NR3C1 (IP) [PMID 16189514]; PKM (Y2H) [PMID 12620389, 17145710]; IL2RB [PMID 1639773]; PBK (Y2H) [PMID 17145710]; CFLAR (IP) [PMID 16189514]; MAP2K1 [PMID 9677429, 19197339]; CSNK2B (Y2H) [PMID 15940255]; PRKCZ (IP) [PMID 16189514]; KRT18 [PMID 15314064]; EFEMP1 (Y2H) [PMID 17145710]; CNKSR1 [PMID 15670823]; DMPK (IP) [PMID 16713569]; CCT3 (IP) [PMID 12620389, 16189514]